Cyanocobalamin Co 60 (USP)
KEGG drug D03617
Also called: Cyanocobalamin (60Co) (INN); Rubratope-60 (TN)

## Efficacy
* Diagnostic aid, Radioactive agent

## Comment
* Diagnostic aid (pernicious anemia)

## Cross-references
* CAS: 13422-53-2
* PubChem: 17397723
